PLEKHB1 (pleckstrin homology domain containing, family B (evectins) member 1)
Signalling relations curated in SPIKE. Organism: Homo sapiens.

- Interacts with: GNAS (IP) [PMID 16189514]